ydbP
Bacillus subtilis 168, DBTBS 4.1

Genes
Genes Synonyms Direction Genome position Function COG ID
ydbP
- 507753..508073 COG0526OC

Operon evidence: Genome analysis
Reference:

Promoters

Binding factor Regulation Location Absolute position Binding seq.(cis-element) Experimental evidence
SigB Promoter ND 508267..508311 CTTTGATTACAGCCAGAGCTGTCTGCAGGGAAACATTATGTTCTG Petersohn A, et al. (1999): HB

Terminator

Terminator sequence Absolute position Position from stop codon Free energy [kcal/mol] Downstream of
ATGAACATGAACATGAGTGACATCGTGTTCATGTTTTATTTTGTCTTC
     >>>>>>>>>>>      <<<<<<<<<<<
507682..507709
44..71
-16.5
ydbP
